EC 1.3.1.49: cis-3,4-dihydrophenanthrene-3,4-diol dehydrogenase

Class: Oxidoreductases (EC 1.-.-.-) > Acting on the CH-CH group of donors (EC 1.3.-.-) > With NAD(+) or NADP(+) as acceptor (EC 1.3.1.-)
Reaction catalysed:
- (3S,4R)-3,4-dihydrophenanthrene-3,4-diol + NAD(+) = phenanthrene-3,4-diol + NADH + H(+)
Rhea reactions: (3S,4R)-3,4-dihydrophenanthrene-3,4-diol + NAD(+) = phenanthrene-3,4-diol + NADH + H(+) (RHEA:16253)

Swiss-Prot proteins (1 in 1 organisms):
- Alcaligenes faecalis: phnB (Q9WXG7)
